# invertase (Invertase, SUC2, UniProt P00724)

Organism: Saccharomyces cerevisiae S288C
EC: 3.2.1.26

## Reactions catalysed
sucrose-6-phosphate + Water => β-D-fructofuranose + β-D-Glucose 6-phosphate
Sucrose + Water => β-D-fructofuranose + α-D-Glucose
sucrose-6-phosphate + Water <=> D-Fructose + Glucose 6-phosphate